torularhodin
Mus musculus, Comparative Toxicogenomics Database, MeSH C078923

Torularhodin results in increased expression of mRNA:
- Bax, Casp3, Casp8, Casp9 (PMID 26742427)

Torularhodin results in decreased expression of mRNA:
- Bcl2 (PMID 26742427)

Interactions in context:
- torularhodin inhibits the reaction [Dietary Fats results in decreased expression of ACAA1A protein] (PMID 36234935)
- torularhodin inhibits the reaction [Dietary Fats results in decreased expression of ACAA1B protein] (PMID 36234935)
- torularhodin inhibits the reaction [Dietary Fats results in increased expression of APEX1 protein] (PMID 36234935)
- torularhodin inhibits the reaction [Dietary Fats results in decreased expression of APOA2 protein] (PMID 36234935)
- torularhodin inhibits the reaction [Dietary Fats results in decreased expression of APOA4 protein] (PMID 36234935)
- torularhodin inhibits the reaction [Dietary Fats results in decreased expression of ASGR1 protein] (PMID 36234935)
- torularhodin inhibits the reaction [Dietary Fats results in increased expression of ASL protein] (PMID 36234935)
- torularhodin inhibits the reaction [Dietary Fats results in increased expression of BAX protein] (PMID 36234935)
- torularhodin inhibits the reaction [Galactose results in increased expression of BAX protein] (PMID 31431007)
- torularhodin inhibits the reaction [Dietary Fats results in increased expression of BHMT protein] (PMID 36234935)
- torularhodin inhibits the reaction [Dietary Fats results in decreased expression of CASP3 protein] (PMID 36234935)
- torularhodin inhibits the reaction [Galactose results in decreased activity of CAT protein] (PMID 31431007)
- torularhodin inhibits the reaction [Dietary Fats results in decreased expression of CPT1A protein] (PMID 36234935)
- torularhodin inhibits the reaction [Dietary Fats results in decreased expression of CYP7A1 protein] (PMID 36234935)
- torularhodin inhibits the reaction [Dietary Fats results in decreased expression of DDC protein] (PMID 36234935)
- torularhodin inhibits the reaction [Dietary Fats results in decreased expression of DNM1L protein] (PMID 36234935)
- torularhodin inhibits the reaction [Dietary Fats results in decreased expression of ECI1 protein] (PMID 36234935)
- torularhodin inhibits the reaction [Dietary Fats results in decreased expression of ECI2 protein] (PMID 36234935)
- torularhodin inhibits the reaction [Dietary Fats results in decreased expression of EMC1 protein] (PMID 36234935)
- torularhodin inhibits the reaction [Dietary Fats results in decreased expression of EPHX1 protein] (PMID 36234935)
- torularhodin inhibits the reaction [Dietary Fats results in increased expression of EPHX1 protein] (PMID 36234935)
- torularhodin inhibits the reaction [Dietary Fats results in increased expression of FABP1 protein] (PMID 36234935)
- torularhodin inhibits the reaction [Dietary Fats results in increased expression of FABP2 protein] (PMID 36234935)
- torularhodin inhibits the reaction [Dietary Fats results in decreased expression of FABP5 protein] (PMID 36234935)
- torularhodin inhibits the reaction [Dietary Fats results in decreased expression of FADD protein] (PMID 36234935)
- torularhodin inhibits the reaction [Dietary Fats results in increased expression of FAF1 protein] (PMID 36234935)
- torularhodin inhibits the reaction [Dietary Fats results in increased expression of FAS protein] (PMID 36234935)
- torularhodin inhibits the reaction [Dietary Fats results in decreased expression of GK protein] (PMID 36234935)
- torularhodin inhibits the reaction [Dietary Fats results in increased expression of GLOD4 protein] (PMID 36234935)
- torularhodin inhibits the reaction [Ethanol results in increased activity of GOT1 protein] (PMID 31374322)
- torularhodin inhibits the reaction [Ethanol results in increased activity of GPT protein] (PMID 31374322)
- torularhodin inhibits the reaction [Dietary Fats results in increased expression of GSDMD protein] (PMID 36234935)
- torularhodin inhibits the reaction [Dietary Fats results in increased expression of GSTP1 protein] (PMID 36234935)
- torularhodin inhibits the reaction [Dietary Fats results in decreased expression of GULO protein] (PMID 36234935)
- torularhodin inhibits the reaction [Galactose results in decreased expression of HMOX1 mRNA] (PMID 31431007)
- torularhodin inhibits the reaction [Galactose results in decreased expression of HMOX1 protein] (PMID 31431007)
- torularhodin inhibits the reaction [Dietary Fats results in increased expression of ICAM1 protein] (PMID 36234935)
- torularhodin inhibits the reaction [Ethanol results in increased expression of IL1B protein] (PMID 31374322)
- torularhodin inhibits the reaction [Galactose results in increased secretion of IL1B protein] (PMID 31431007)
- torularhodin inhibits the reaction [Lipopolysaccharides results in increased expression of IL1B mRNA] (PMID 36771110)
- torularhodin inhibits the reaction [Galactose results in increased secretion of IL6 protein] (PMID 31431007)
- torularhodin inhibits the reaction [Dietary Fats results in increased expression of INSR protein] (PMID 36234935)
- torularhodin inhibits the reaction [Dietary Fats results in increased expression of LRP1 protein] (PMID 36234935)
- torularhodin inhibits the reaction [Dietary Fats results in increased expression of MANF protein] (PMID 36234935)
- torularhodin inhibits the reaction [Dietary Fats results in increased expression of ME1 protein] (PMID 36234935)
- torularhodin inhibits the reaction [Dietary Fats results in decreased expression of MIF protein] (PMID 36234935)
- torularhodin inhibits the reaction [Lipopolysaccharides results in increased expression of MYD88 mRNA] (PMID 36771110)
- torularhodin inhibits the reaction [Dietary Fats results in decreased expression of NAMPT protein] (PMID 36234935)
- torularhodin inhibits the reaction [Dietary Fats results in decreased expression of NDUFS8 protein] (PMID 36234935)
- torularhodin inhibits the reaction [Galactose results in decreased expression of NFE2L2 mRNA] (PMID 31431007)
- torularhodin inhibits the reaction [Galactose results in decreased expression of NFE2L2 protein] (PMID 31431007)
- torularhodin inhibits the reaction [Lipopolysaccharides results in increased expression of NOS2 mRNA] (PMID 36771110)
- torularhodin inhibits the reaction [Galactose results in decreased expression of NQO1 mRNA] (PMID 31431007)
- torularhodin inhibits the reaction [Dietary Fats results in increased expression of OCLN protein] (PMID 36234935)
- torularhodin inhibits the reaction [Dietary Fats results in decreased expression of OPTN protein] (PMID 36234935)
- torularhodin inhibits the reaction [Dietary Fats results in decreased expression of PCK1 protein] (PMID 36234935)
- torularhodin inhibits the reaction [Dietary Fats results in increased expression of PLIN2 protein] (PMID 36234935)
- torularhodin inhibits the reaction [Dietary Fats results in increased expression of PLIN4 protein] (PMID 36234935)
- torularhodin inhibits the reaction [Dietary Fats results in increased expression of PLIN5 protein] (PMID 36234935)
- torularhodin inhibits the reaction [Dietary Fats results in increased expression of PPARA protein] (PMID 36234935)
- torularhodin inhibits the reaction [Dietary Fats results in increased expression of PPM1K protein] (PMID 36234935)
- torularhodin inhibits the reaction [Lipopolysaccharides results in increased expression of PTGS2 mRNA] (PMID 36771110)
- torularhodin inhibits the reaction [Dietary Fats results in decreased expression of PTK2B protein] (PMID 36234935)
- torularhodin inhibits the reaction [Galactose results in increased expression of RELA protein] (PMID 31431007)
- torularhodin inhibits the reaction [Dietary Fats results in increased expression of ROCK1 protein] (PMID 36234935)
- torularhodin inhibits the reaction [Dietary Fats results in decreased expression of RPS10 protein] (PMID 36234935)
- torularhodin inhibits the reaction [Dietary Fats results in decreased expression of SEC61B protein] (PMID 36234935)
- torularhodin inhibits the reaction [Dietary Fats results in increased expression of SLC27A4 protein] (PMID 36234935)
- torularhodin inhibits the reaction [Dietary Fats results in increased expression of SLC27A5 protein] (PMID 36234935)
- torularhodin inhibits the reaction [Dietary Fats results in increased expression of SORBS1 protein] (PMID 36234935)
- torularhodin inhibits the reaction [Dietary Fats results in increased expression of STAT3 protein] (PMID 36234935)
- torularhodin inhibits the reaction [Lipopolysaccharides results in increased expression of TLR4 mRNA] (PMID 36771110)
- torularhodin inhibits the reaction [Dietary Fats results in decreased expression of TMEM30A protein] (PMID 36234935)
- torularhodin inhibits the reaction [Ethanol results in increased expression of TNF protein] (PMID 31374322)
- torularhodin inhibits the reaction [Lipopolysaccharides results in increased expression of TNF mRNA] (PMID 36771110)
- torularhodin inhibits the reaction [Dietary Fats results in decreased expression of UGT2A3 protein] (PMID 36234935)
- torularhodin inhibits the reaction [Dietary Fats results in decreased expression of VAMP8 protein] (PMID 36234935)
- torularhodin inhibits the reaction [Dietary Fats results in increased expression of VNN1 protein] (PMID 36234935)
- torularhodin inhibits the reaction [Dietary Fats results in decreased expression of YAP1 protein] (PMID 36234935)

Effects on cell and tissue processes:
- torularhodin inhibits the reaction [[Galactose results in increased negative regulation of catalase activity] which results in decreased activity of CAT protein], in Liver (PMID 31431007)
- torularhodin inhibits the reaction [Galactose results in increased negative regulation of superoxide dismutase activity], in Liver (PMID 31431007)
- torularhodin inhibits the reaction [Ethanol results in increased positive regulation of glutathione peroxidase activity], in Liver (PMID 31374322)
- torularhodin inhibits the reaction [Hydrogen Peroxide results in increased positive regulation of hydrogen peroxide-induced cell death], in Liver, Cell Line (PMID 31431007)
- torularhodin inhibits the reaction [Ethanol results in increased positive regulation of superoxide dismutase activity], in Liver (PMID 31374322)
- torularhodin inhibits the reaction [Lipopolysaccharides results in increased production of molecular mediator involved in inflammatory response], in RAW 264.7 Cells (PMID 36771110)
- torularhodin inhibits the reaction [[Dietary Fats affects regulation of cholesterol metabolic process] which results in increased abundance of Cholesterol], in Liver (PMID 36234935)
- torularhodin inhibits the reaction [[Dietary Fats affects regulation of triglyceride metabolic process] which results in increased abundance of Triglycerides], in Liver (PMID 36234935)
